Regulation of Beta-catenin levels in canonical Wnt/Beta-catenin signaling pathway
Dishevelled-KSRP complex regulates Wnt signaling through post-transcriptional stabilization of β-catenin mRNA. Rama Kamesh Bikkavilli, et al. J Cell Sci. 2010 Apr 15;123(8):1352-1362. PMC2848118, F9

Regulation of β-catenin levels in canonical Wnt/β-catenin signaling pathway. Basal levels of β-catenin are regulated at the mRNA level by Dvl3-KSRP complex that promotes de-stabilization of CTNNB1 mRNA, and at the protein level by GSK3β-mediated phosphorylation that promotes degradation of β-catenin. Wnt stimulation contributes to rapid accumulation of β-catenin by opposing the ability of the Dvl3-KSRP complex to promote destabilization of CTNNB1 mRNA and the degradation of β-catenin mediated by GSK3β phosphorylation.

Automatic matches of the figure's words to Homo sapiens gene names (unchecked): WNT2, WNT10B, CTNNB1, WNT3A, WNT5B, KHSRP, WNT10A, WNT1, WNT6, WNT16, WNT5A, WNT3, WNT8B, WNT9B, WNT4, WNT7B, WNT8A, WNT9A, WNT2B, WNT11, WNT7A
